Siglec-G/10 in the immune regulation of sepsis
Sialic Acids in the Immune Response during Sepsis. Yan-Cun Liu, et al. Front Immunol. 2017;8:1601. PMC5702289, F3

Siglec-G/10 in the immune regulation of sepsis. (A) Siglec-G decreases the inflammation induced by DAMPs through NF-κB signal pathway with the help of CD24. (B) Siglec-G inhibits CD 8T cells proliferation through impairing MHC class I-peptide complexes formation. (C) Siglec-10 increases IL-10 production through MyD88 and p38 MAPK signaling pathways in Campylobacter jejuni infection. DAMPs, danger-associated molecular patterns; TLRs, toll-like receptors; NF-κB, nuclear factor-kappa B; MHC, major histocompatibility complex; MyD, myeloid differentiation factor; MAPK, mitogen-activated protein kinase; IL-10, interleukin 10.
